beta-1,3-galactosyl-O-glycosyl-glycoprotein beta-1,6-N-acetylglucosaminyltransferase
Rhea reaction RHEA:56212

Enzyme classification: EC 2.4.1.102, beta-1,3-galactosyl-O-glycosyl-glycoprotein beta-1,6-N-acetylglucosaminyltransferase
Equation: a 3-O-[beta-D-galactosyl-(1->3)-N-acetyl-alpha-D-galactosaminyl]-L-seryl-[protein] + UDP-N-acetyl-alpha-D-glucosamine = 3-O-{beta-D-galactosyl-(1->3)-[N-acetyl-beta-D-glucosaminyl-(1->6)]-N-acetyl-alpha-D-galactosaminyl}-L-seryl-[protein] + UDP + H(+)
Left side:
- a 3-O-[beta-D-galactosyl-(1->3)-N-acetyl-alpha-D-galactosaminyl]-L-seryl-[protein]: GENERIC:13922; reactive part a 3-O-[beta-D-galactosyl-(1->3)-N-acetyl-alpha-D-galactosaminyl]-L-serine residue (CHEBI:137949)
- UDP-N-acetyl-alpha-D-glucosamine [UDP-N-acetyl-α-D-glucosamine(2−)]: CHEBI:57705; formula C17H25N3O17P2, charge -2; SMILES CC(=O)N[C@H]1[C@@H](OP(=O)([O-])OP(=O)([O-])OC[C@H]2O[C@@H](n3ccc(=O)[nH]c3=O)[C@H](O)[C@@H]2O)O[C@H](CO)[C@@H](O)[C@@H]1O
Right side:
- 3-O-{beta-D-galactosyl-(1->3)-[N-acetyl-beta-D-glucosaminyl-(1->6)]-N-acetyl-alpha-D-galactosaminyl}-L-seryl-[protein]: GENERIC:14419; reactive part O(3)-{beta-D-galactosyl-(1->3)-[N-acetyl-beta-D-glucosaminyl-(1->6)]-N-acetyl-alpha-D-galactosaminyl}-L-serine residue (CHEBI:139605)
- UDP [UDP(3−)]: CHEBI:58223; formula C9H11N2O12P2, charge -3; SMILES O=c1ccn([C@@H]2O[C@H](COP(=O)([O-])OP(=O)([O-])[O-])[C@@H](O)[C@H]2O)c(=O)[nH]1
- H(+) [hydron]: CHEBI:15378; formula H, charge 1; SMILES [H+]
Reaction SMILES (left to right): *N[C@@H](CO[C@H]1O[C@H](CO)[C@H](O)[C@H](O[C@@H]2O[C@H](CO)[C@H](O)[C@H](O)[C@H]2O)[C@H]1NC(C)=O)C(*)=O.CC(=O)N[C@H]1[C@@H](OP(=O)([O-])OP(=O)([O-])OC[C@H]2O[C@@H](N3C=CC(=O)NC3=O)[C@H](O)[C@@H]2O)O[C@H](CO)[C@@H](O)[C@@H]1O>>*N[C@@H](CO[C@H]1O[C@H](CO[C@]2([H])O[C@H](CO)[C@@H](O)[C@H](O)[C@H]2NC(C)=O)[C@H](O)[C@H](O[C@@H]2O[C@H](CO)[C@H](O)[C@H](O)[C@H]2O)[C@H]1NC(C)=O)C(*)=O.O=C1C=CN([C@@H]2O[C@H](COP(=O)([O-])OP(=O)([O-])[O-])[C@@H](O)[C@H]2O)C(=O)N1.[H+]
Status: approved, chemically balanced.
Gene Ontology function: GO:0003829 beta-1,3-galactosyl-O-glycosyl-glycoprotein beta-1,6-N-acetylglucosaminyltransferase activity
Cross-references: MetaCyc 2.4.1.102-RXN; KEGG R05912
Specific form of: a beta-D-galactosyl-(1->3)-N-acetyl-alpha-D-galactosaminyl derivative + UDP-N-acetyl-alpha-D-glucosamine = a beta-D-galactosyl-(1->3)-[N-acetyl-beta-D-glucosaminyl-(1->6)]-N-acetyl-alpha-D-galactosaminyl derivative + UDP + H(+) (RHEA:18705)

Enzymes curated in Swiss-Prot (19 proteins, 14 organisms):
- Bovine herpesvirus 4 (strain V. test) (BoHV-4) (Movar virus): Bo17, Beta-1,3-galactosyl-O-glycosyl-glycoprotein beta-1,6-N-acetylglucosaminyltransferase (Q9IZK2; experimental; PMID:10811884)
- Homo sapiens (Human): GCNT3, Beta-1,3-galactosyl-O-glycosyl-glycoprotein beta-1,6-N-acetylglucosaminyltransferase 3 (O95395; experimental; PMID:9915862); GCNT1, Beta-1,3-galactosyl-O-glycosyl-glycoprotein beta-1,6-N-acetylglucosaminyltransferase (Q02742; physiological direction left-to-right; experimental; PMID:1329093); GCNT4, Beta-1,3-galactosyl-O-glycosyl-glycoprotein beta-1,6-N-acetylglucosaminyltransferase 4 (Q9P109; experimental; PMID:10753916)
- Mus musculus (Mouse): Gcnt4, Beta-1,3-galactosyl-O-glycosyl-glycoprotein beta-1,6-N-acetylglucosaminyltransferase 4 (E9Q649; by similarity); Gcnt1, Beta-1,3-galactosyl-O-glycosyl-glycoprotein beta-1,6-N-acetylglucosaminyltransferase (Q09324; physiological direction left-to-right; experimental; PMID:22056345, PMID:12954635, PMID:9881978); Gcnt3, Beta-1,3-galactosyl-O-glycosyl-glycoprotein beta-1,6-N-acetylglucosaminyltransferase 3 (Q5JCT0; by similarity)
- Bos grunniens (Wild yak) (Bos mutus grunniens): GCNT3, Beta-1,3-galactosyl-O-glycosyl-glycoprotein beta-1,6-N-acetylglucosaminyltransferase 3 (Q866Z5; by similarity)
- Bos taurus (Bovine): GCNT3, Beta-1,3-galactosyl-O-glycosyl-glycoprotein beta-1,6-N-acetylglucosaminyltransferase 3 (Q7YQE1; by similarity); GCNT1, Beta-1,3-galactosyl-O-glycosyl-glycoprotein beta-1,6-N-acetylglucosaminyltransferase (Q92180; physiological direction left-to-right; curator inference; PMID:9490652)
- Bovine herpesvirus 4 (BoHV-4) (Movar virus): Bo17, Beta-1,3-galactosyl-O-glycosyl-glycoprotein beta-1,6-N-acetylglucosaminyltransferase (Q80RC7; by similarity)
- Bovine herpesvirus 4 (strain DN-599) (BoHV-4) (Movar virus): Bo17, Beta-1,3-galactosyl-O-glycosyl-glycoprotein beta-1,6-N-acetylglucosaminyltransferase (Q99CW3; by similarity)
- Bovine herpesvirus 4 (strain LVR140) (BoHV-4) (Movar virus): Bo17, Beta-1,3-galactosyl-O-glycosyl-glycoprotein beta-1,6-N-acetylglucosaminyltransferase (Q805R1; by similarity)
- Bubalus bubalis (Domestic water buffalo): GCNT3, Beta-1,3-galactosyl-O-glycosyl-glycoprotein beta-1,6-N-acetylglucosaminyltransferase 3 (Q1M0V6; by similarity)
- Danio rerio (Zebrafish) (Brachydanio rerio): gcnt4, Beta-1,3-galactosyl-O-glycosyl-glycoprotein beta-1,6-N-acetylglucosaminyltransferase 4 (Q71SG7; by similarity)
- Ovis aries (Sheep): GCNT3, Beta-1,3-galactosyl-O-glycosyl-glycoprotein beta-1,6-N-acetylglucosaminyltransferase 3 (Q866Z6; by similarity)
- Rattus norvegicus (Rat): Gcnt3, Beta-1,3-galactosyl-O-glycosyl-glycoprotein beta-1,6-N-acetylglucosaminyltransferase 3 (Q8CH87; by similarity)
- Syncerus caffer (African buffalo): GCNT3, Beta-1,3-galactosyl-O-glycosyl-glycoprotein beta-1,6-N-acetylglucosaminyltransferase 3 (Q866Z4; by similarity)
- Xenopus laevis (African clawed frog): gcnt3, Beta-1,3-galactosyl-O-glycosyl-glycoprotein beta-1,6-N-acetylglucosaminyltransferase 3 (Q5U258; by similarity)

Literature: PMID:9915862, PMID:10811884, PMID:6226356, PMID:6449508, PMID:10753916, PMID:6449507
